ZNF142: pathway-derived functional interactions
Reactome functional interaction network. Organism: Homo sapiens.

- ZNF142 is acted on by [expression control] TCF7L2.